L-isoleucine biosynthesis in Edwardsiella ictaluri (strain 93-146)

Class: Amino-acid biosynthesis

Sub-pathway: L-isoleucine from 2-oxobutanoate
Step 2 of 4: Ketol-acid reductoisomerase (NADP(+)), gene ilvC (NT01EI_0083), UniProt C5BBA8, EC 1.1.1.86
  (2R)-2,3-dihydroxy-3-methylbutanoate + NADP(+) = (2S)-2-acetolactate + NADPH + H(+) [RHEA:22068]
  (2R,3R)-2,3-dihydroxy-3-methylpentanoate + NADP(+) = (S)-2-ethyl-2-hydroxy-3-oxobutanoate + NADPH + H(+) [RHEA:13493]
  Cofactors: Mg(2+)
  Evidence for the pathway: by sequence model
Step 3 of 4: Dihydroxy-acid dehydratase, gene ilvD (NT01EI_0080), UniProt C5BBA5, EC 4.2.1.9
  (2R)-2,3-dihydroxy-3-methylbutanoate => 3-methyl-2-oxobutanoate + H2O [RHEA:24809]
  (2R,3R)-2,3-dihydroxy-3-methylpentanoate => (S)-3-methyl-2-oxopentanoate + H2O [RHEA:27694]
  Cofactors: [2Fe-2S] cluster, Mg(2+)
  Function: Functions in the biosynthesis of branched-chain amino acids. Catalyzes the dehydration of (2R,3R)-2,3-dihydroxy-3-methylpentanoate (2,3-dihydroxy-3-methylvalerate) into 2-oxo-3-methylpentanoate (2-oxo-3-methylvalerate) and of (2R)-2,3-dihydroxy-3-methylbutanoate (2,3-dihydroxyisovalerate) into 2-oxo-3-methylbutanoate (2-oxoisovalerate), the penultimate precursor to L-isoleucine and L-valine, respectively.
  Evidence for the pathway: by sequence model
